Ttc36 (MGI:MGI:2384760)
GO-CAM causal activity model. Organism: Mus musculus.

Annotated activities:
- Ttc36 acts causally upstream of or within obsolete tyrosine metabolic process [PMID 31537781]
- Ttc36 acts causally upstream of or within negative regulation of protein polyubiquitination (occurs in hepatocyte; input Hpd) [PMID 31537781]
- Ttc36 acts causally upstream of or within visual learning [PMID 31537781]
- Ttc36 acts causally upstream of or within central nervous system neuron development (occurs in hippocampus) [PMID 31537781]
- Ttc36 acts causally upstream of or within negative regulation of peptidyl-threonine phosphorylation (occurs in liver; output PR:000050395) [PMID 31537781]
- Ttc36 acts causally upstream of or within negative regulation of protein binding (occurs in hepatocyte) [PMID 31537781]
- Ttc36 acts causally upstream of or within negative regulation of proteasomal ubiquitin-dependent protein catabolic process (occurs in hepatocyte; input Hpd) [PMID 31537781]
- Ttc36 acts causally upstream of or within memory [PMID 31537781]
- Ttc36 has protein binding; input Hpd; occurs in hepatocyte [PMID 31537781]
Other statements:
- Ttc36 has no recorded location [GO_REF:0000015]